Polymyxin B
Homo sapiens, Comparative Toxicogenomics Database, MeSH D011112

Polymyxin B results in increased expression of mRNA:
- ATF4, BAX, CASP12, DDIT3, EIF2AK3, EIF2S1, HSPA5 (PMID 39023307)
- GCLM, HMOX1, TFRC (PMID 37088170)

Polymyxin B results in increased expression of protein:
- ATF4, BAX, DDIT3, HSPA5 (PMID 39023307)
- ALOX12, HMOX1, TFRC (PMID 37088170)
- CD86 (PMID 15671028)

Polymyxin B results in decreased expression of protein:
- FTH1, GPX4, SLC7A11 (PMID 37088170)
- BCL2 (PMID 39023307)
- SIRT1 (PMID 37354967)

Polymyxin B results in increased secretion of protein:
- GPNMB, HAVCR1, VEGFA (PMID 32905824)
- OGA, TNF (PMID 31132327)

Polymyxin B results in decreased expression of mRNA:
- BCL2 (PMID 39023307)
- GPX4 (PMID 37088170)

Interactions in context:
- TP53 protein promotes the reaction [Polymyxin B results in increased expression of ALOX12 protein] (PMID 37088170)
- Polymyxin B promotes the reaction [Particulate Matter results in increased expression of ATF3 mRNA] (PMID 21652769)
- 7-methyl-5-(1-((3-(trifluoromethyl)phenyl)acetyl)-2,3-dihydro-1H-indol-5-yl)-7H-pyrrolo(2,3-d)pyrimidin-4-amine inhibits the reaction [Polymyxin B results in increased expression of ATF4 protein] (PMID 39023307)
- tetrahydrocurcumin inhibits the reaction [Polymyxin B results in increased expression of ATF4 mRNA] (PMID 39023307)
- tetrahydrocurcumin inhibits the reaction [Polymyxin B results in increased expression of ATF4 protein] (PMID 39023307)
- 7-methyl-5-(1-((3-(trifluoromethyl)phenyl)acetyl)-2,3-dihydro-1H-indol-5-yl)-7H-pyrrolo(2,3-d)pyrimidin-4-amine inhibits the reaction [Polymyxin B results in increased expression of BAX protein] (PMID 39023307)
- tetrahydrocurcumin inhibits the reaction [Polymyxin B results in increased expression of BAX mRNA] (PMID 39023307)
- tetrahydrocurcumin inhibits the reaction [Polymyxin B results in increased expression of BAX protein] (PMID 39023307)
- 7-methyl-5-(1-((3-(trifluoromethyl)phenyl)acetyl)-2,3-dihydro-1H-indol-5-yl)-7H-pyrrolo(2,3-d)pyrimidin-4-amine inhibits the reaction [Polymyxin B results in decreased expression of BCL2 protein] (PMID 39023307)
- tetrahydrocurcumin inhibits the reaction [Polymyxin B results in decreased expression of BCL2 mRNA] (PMID 39023307)
- tetrahydrocurcumin inhibits the reaction [Polymyxin B results in decreased expression of BCL2 protein] (PMID 39023307)
- 7-methyl-5-(1-((3-(trifluoromethyl)phenyl)acetyl)-2,3-dihydro-1H-indol-5-yl)-7H-pyrrolo(2,3-d)pyrimidin-4-amine inhibits the reaction [Polymyxin B results in increased expression of and results in increased cleavage of CASP12 protein] (PMID 39023307)
- Polymyxin B results in increased expression of and results in increased cleavage of CASP12 protein (PMID 39023307)
- tetrahydrocurcumin inhibits the reaction [Polymyxin B results in increased expression of and results in increased cleavage of CASP12 protein] (PMID 39023307)
- tetrahydrocurcumin inhibits the reaction [Polymyxin B results in increased expression of CASP12 mRNA] (PMID 39023307)
- 7-methyl-5-(1-((3-(trifluoromethyl)phenyl)acetyl)-2,3-dihydro-1H-indol-5-yl)-7H-pyrrolo(2,3-d)pyrimidin-4-amine inhibits the reaction [Polymyxin B results in increased expression of and results in increased cleavage of CASP3 protein] (PMID 39023307)
- Polymyxin B results in increased expression of and results in increased cleavage of CASP3 protein (PMID 39023307)
- tetrahydrocurcumin inhibits the reaction [Polymyxin B results in increased expression of and results in increased cleavage of CASP3 protein] (PMID 39023307)
- Polymyxin B inhibits the reaction [Particulate Matter results in increased expression of CCL2 mRNA] (PMID 21652769)
- Polymyxin B inhibits the reaction [lipopolysaccharide, Escherichia coli O111 B4 results in increased secretion of CCL5 protein] (PMID 29348435)
- Polymyxin B inhibits the reaction [lipopolysaccharide, Escherichia coli O111 B4 results in increased expression of CD86 protein] (PMID 30944281)
- Polymyxin B inhibits the reaction [Particulate Matter results in increased expression of CXCL2 mRNA] (PMID 21652769)
- Polymyxin B inhibits the reaction [lipopolysaccharide, E coli O55-B5 results in increased expression of CXCL8 protein] (PMID 24080332)
- Polymyxin B inhibits the reaction [lipopolysaccharide, E coli O55-B5 results in increased secretion of CXCL8 protein] (PMID 23692033)
- Polymyxin B inhibits the reaction [[lipopolysaccharide, Escherichia coli O111 B4 co-treated with Tetradecanoylphorbol Acetate] results in increased expression of CXCL8 mRNA] (PMID 23680697)
- Polymyxin B inhibits the reaction [lipopolysaccharide, Helicobacter pylori results in increased expression of CXCL8 mRNA] (PMID 21220698)
- Polymyxin B inhibits the reaction [[Lipopolysaccharides co-treated with HMGB1 protein] results in increased expression of CXCL8 protein] (PMID 22014880)
- Polymyxin B inhibits the reaction [Lipopolysaccharides results in increased secretion of CXCL8 protein] (PMID 21297082, 21784459)
- Polymyxin B inhibits the reaction [Particulate Matter results in increased secretion of CXCL8 protein] (PMID 18406506)
- Polymyxin B inhibits the reaction [Vehicle Emissions results in increased secretion of CXCL8 protein] (PMID 18406506)
- Polymyxin B promotes the reaction [Particulate Matter results in increased expression of CYP1A1 mRNA] (PMID 20801209)
- 7-methyl-5-(1-((3-(trifluoromethyl)phenyl)acetyl)-2,3-dihydro-1H-indol-5-yl)-7H-pyrrolo(2,3-d)pyrimidin-4-amine inhibits the reaction [Polymyxin B results in increased expression of DDIT3 protein] (PMID 39023307)
- tetrahydrocurcumin inhibits the reaction [Polymyxin B results in increased expression of DDIT3 mRNA] (PMID 39023307)
- tetrahydrocurcumin inhibits the reaction [Polymyxin B results in increased expression of DDIT3 protein] (PMID 39023307)
- 7-methyl-5-(1-((3-(trifluoromethyl)phenyl)acetyl)-2,3-dihydro-1H-indol-5-yl)-7H-pyrrolo(2,3-d)pyrimidin-4-amine inhibits the reaction [Polymyxin B results in increased expression of and results in increased phosphorylation of EIF2AK3 protein] (PMID 39023307)
- Polymyxin B results in increased expression of and results in increased phosphorylation of EIF2AK3 protein (PMID 39023307)
- tetrahydrocurcumin inhibits the reaction [Polymyxin B results in increased expression of and results in increased phosphorylation of EIF2AK3 protein] (PMID 39023307)
- tetrahydrocurcumin inhibits the reaction [Polymyxin B results in increased expression of EIF2AK3 mRNA] (PMID 39023307)
- 7-methyl-5-(1-((3-(trifluoromethyl)phenyl)acetyl)-2,3-dihydro-1H-indol-5-yl)-7H-pyrrolo(2,3-d)pyrimidin-4-amine inhibits the reaction [Polymyxin B results in increased expression of and results in increased phosphorylation of EIF2S1 protein] (PMID 39023307)
- Polymyxin B results in increased expression of and results in increased phosphorylation of EIF2S1 protein (PMID 39023307)
- tetrahydrocurcumin inhibits the reaction [Polymyxin B results in increased expression of and results in increased phosphorylation of EIF2S1 protein] (PMID 39023307)
- tetrahydrocurcumin inhibits the reaction [Polymyxin B results in increased expression of EIF2S1 mRNA] (PMID 39023307)
- baicalein inhibits the reaction [Polymyxin B results in decreased expression of GPX4 protein] (PMID 37354967)
- SIRT1 protein promotes the reaction [baicalein inhibits the reaction [Polymyxin B results in decreased expression of GPX4 protein]] (PMID 37354967)
- SLC7A11 protein inhibits the reaction [Polymyxin B results in decreased expression of GPX4 protein] (PMID 37088170)
- TP53 protein promotes the reaction [Polymyxin B results in decreased expression of GPX4 protein] (PMID 37088170)
- Polymyxin B inhibits the reaction [[Lipopolysaccharides co-treated with HMGB1 protein] results in increased expression of TLR4 mRNA] (PMID 22014880)
- baicalein inhibits the reaction [Polymyxin B results in decreased expression of HMOX1 protein] (PMID 37354967)
- baicalein inhibits the reaction [Polymyxin B results in increased expression of HMOX1 protein] (PMID 37354967)
- SIRT1 protein promotes the reaction [baicalein inhibits the reaction [Polymyxin B results in decreased expression of HMOX1 protein]] (PMID 37354967)
- 7-methyl-5-(1-((3-(trifluoromethyl)phenyl)acetyl)-2,3-dihydro-1H-indol-5-yl)-7H-pyrrolo(2,3-d)pyrimidin-4-amine inhibits the reaction [Polymyxin B results in increased expression of HSPA5 protein] (PMID 39023307)
- tetrahydrocurcumin inhibits the reaction [Polymyxin B results in increased expression of HSPA5 mRNA] (PMID 39023307)
- tetrahydrocurcumin inhibits the reaction [Polymyxin B results in increased expression of HSPA5 protein] (PMID 39023307)
- Polymyxin B inhibits the reaction [lipopolysaccharide, E coli O55-B5 results in increased expression of ICAM1 protein] (PMID 24080332)
- Polymyxin B inhibits the reaction [lipopolysaccharide, Escherichia coli O111 B4 results in increased expression of ICAM1 protein] (PMID 30944281)
- Polymyxin B inhibits the reaction [Particulate Matter results in increased expression of IL1A mRNA] (PMID 21703343)
- Polymyxin B inhibits the reaction [lipopolysaccharide, E. coli O26-B6 results in increased secretion of IL1B protein] (PMID 35839670)
- Polymyxin B inhibits the reaction [Lipopolysaccharides results in increased expression of IL1B mRNA] (PMID 14993811)
- Polymyxin B inhibits the reaction [Particulate Matter results in increased secretion of IL1B protein] (PMID 18406506)
- Polymyxin B inhibits the reaction [Vehicle Emissions results in increased secretion of IL1B protein] (PMID 18406506)
- Polymyxin B inhibits the reaction [Lipopolysaccharides results in increased secretion of IL6 protein] (PMID 21784459)
- Polymyxin B inhibits the reaction [Particulate Matter results in increased secretion of IL6 protein] (PMID 20549640)
- 2-(2-amino-3-methoxyphenyl)-4H-1-benzopyran-4-one inhibits the reaction [Polymyxin B results in increased phosphorylation of and results in increased activity of MAPK1 protein] (PMID 15671028)
- Polymyxin B results in increased phosphorylation of and results in increased activity of MAPK1 protein (PMID 15671028)
- 2-(2-amino-3-methoxyphenyl)-4H-1-benzopyran-4-one inhibits the reaction [Polymyxin B results in increased phosphorylation of and results in increased activity of MAPK3 protein] (PMID 15671028)
- Polymyxin B results in increased phosphorylation of and results in increased activity of MAPK3 protein (PMID 15671028)
- Polymyxin B inhibits the reaction [lipopolysaccharide, E. coli O26-B6 promotes the reaction [Nicotine results in increased expression of MMP1 protein]] (PMID 18986645)
- Polymyxin B inhibits the reaction [lipopolysaccharide, E. coli O26-B6 results in increased expression of MMP1 protein] (PMID 18986645)
- Polymyxin B inhibits the reaction [Nicotine promotes the reaction [lipopolysaccharide, E. coli O26-B6 results in increased expression of MMP1 protein]] (PMID 18986645)
- MRGPRX2 protein affects the reaction [Polymyxin B results in increased secretion of OGA protein] (PMID 31132327)
- MRGPRX2 protein results in increased susceptibility to Polymyxin B (PMID 31132327)
- Polymyxin B promotes the reaction [Particulate Matter results in increased expression of PTGS2 mRNA] (PMID 21652769)
- Polymyxin B inhibits the reaction [Lipopolysaccharides results in increased expression of RIGI mRNA] (PMID 27183587)
- Polymyxin B promotes the reaction [Particulate Matter results in increased expression of SELE mRNA] (PMID 21652769)
- baicalein inhibits the reaction [Polymyxin B results in decreased expression of SIRT1 protein] (PMID 37354967)
- SIRT1 protein promotes the reaction [baicalein inhibits the reaction [Polymyxin B results in decreased expression of SLC7A11 protein]] (PMID 37354967)
- SIRT1 protein promotes the reaction [baicalein inhibits the reaction [Polymyxin B results in increased acetylation of TP53 protein]] (PMID 37354967)
- baicalein inhibits the reaction [Polymyxin B results in decreased expression of SLC7A11 protein] (PMID 37354967)
- TP53 protein promotes the reaction [Polymyxin B results in decreased expression of SLC7A11 protein] (PMID 37088170)
- TP53 protein promotes the reaction [Polymyxin B results in increased expression of TFRC protein] (PMID 37088170)
- Polymyxin B inhibits the reaction [lipopolysaccharide, E. coli O26-B6 results in increased secretion of TNF protein] (PMID 35839670)
- Polymyxin B inhibits the reaction [lipopolysaccharide, Escherichia coli O111 B4 results in increased secretion of TNF protein] (PMID 29348435)
- Polymyxin B inhibits the reaction [Particulate Matter results in increased secretion of TNF protein] (PMID 18406506)
- Polymyxin B inhibits the reaction [Vehicle Emissions results in increased secretion of TNF protein] (PMID 18406506)
- baicalein inhibits the reaction [Polymyxin B results in increased acetylation of TP53 protein] (PMID 37354967)
- Polymyxin B results in increased expression of and results in increased acetylation of TP53 protein (PMID 37354967)

Effects on cell and tissue processes:
- Polymyxin B results in increased apoptotic process, in Kidney, Cell Line, Transformed (PMID 39023307)
- tetrahydrocurcumin inhibits the reaction [Polymyxin B results in increased apoptotic process], in Kidney, Cell Line, Transformed (PMID 39023307)
- Polymyxin B results in increased cell death, in Kidney Tubules, Proximal, Epithelial Cells, Cell Line (PMID 24189134)
- ferrostatin-1 inhibits the reaction [Polymyxin B results in decreased cell redox homeostasis], in Kidney, Cell Line (PMID 37088170)
- GPX4 protein inhibits the reaction [Polymyxin B results in decreased cell redox homeostasis], in Kidney Tubules, Proximal, Cell Line (PMID 37354967)
- Polymyxin B results in decreased cell redox homeostasis, in Kidney Tubules, Proximal, Cell Line (PMID 37354967)
- Polymyxin B results in decreased cell redox homeostasis, in Kidney, Cell Line (PMID 37088170)
- SLC7A11 protein inhibits the reaction [Polymyxin B results in decreased cell redox homeostasis], in Kidney, Cell Line (PMID 37088170)
- TFRC protein promotes the reaction [Polymyxin B results in decreased cell redox homeostasis], in Kidney, Cell Line (PMID 37088170)
- TP53 protein promotes the reaction [Polymyxin B results in decreased cell redox homeostasis], in Kidney, Cell Line (PMID 37088170)
- [MRGPRX2 protein results in increased susceptibility to Polymyxin B] which affects cellular calcium ion homeostasis, in HEK293 Cells, Intracellular Space (PMID 31132327)
- Polymyxin B affects cellular calcium ion homeostasis, in Mast Cells, Cell Line, Intracellular Space (PMID 31132327)
- baicalein inhibits the reaction [Polymyxin B results in decreased cellular iron ion homeostasis], in Kidney Tubules, Proximal, Cell Line (PMID 37354967)
- ferrostatin-1 inhibits the reaction [Polymyxin B results in decreased cellular iron ion homeostasis], in Kidney, Cell Line (PMID 37088170)
- Polymyxin B results in decreased cellular iron ion homeostasis, in Kidney Tubules, Proximal, Cell Line (PMID 37354967)
- Polymyxin B results in decreased cellular iron ion homeostasis, in Kidney, Cell Line (PMID 37088170)
- SIRT1 protein promotes the reaction [baicalein inhibits the reaction [Polymyxin B results in decreased cellular iron ion homeostasis]], in Kidney Tubules, Proximal, Cell Line (PMID 37354967)
- TFRC protein promotes the reaction [Polymyxin B results in decreased cellular iron ion homeostasis], in Kidney, Cell Line (PMID 37088170)
- TP53 protein promotes the reaction [Polymyxin B results in decreased cellular iron ion homeostasis], in Kidney, Cell Line (PMID 37088170)
- Polymyxin B affects the reaction [Alpha-Amanitin results in decreased cellular metabolic process], in Hep G2 Cells (PMID 32193566)
- Polymyxin B results in decreased cellular metabolic process, in Kidney, Cell Line, Transformed (PMID 39023307)
- Polymyxin B results in increased extrinsic apoptotic signaling pathway, in Kidney, Cell Line, Transformed (PMID 39023307)
- tetrahydrocurcumin inhibits the reaction [Polymyxin B results in increased extrinsic apoptotic signaling pathway], in Kidney, Cell Line, Transformed (PMID 39023307)
- Polymyxin B results in increased histamine secretion by mast cell, in Mast Cells, Cell Line (PMID 31132327)
- [Polymyxin B results in increased mast cell degranulation] which results in increased histamine secretion by mast cell, in Mast Cells, Cell Line (PMID 31132327)
- MRGPRX2 protein affects the reaction [[Polymyxin B results in increased mast cell degranulation] which results in increased secretion of OGA protein], in Mast Cells, Cell Line (PMID 31132327)
- Polymyxin B results in increased mast cell degranulation, in Mast Cells, Cell Line (PMID 31132327)
- [Polymyxin B results in increased mast cell degranulation] which results in increased secretion of Histamine, in Mast Cells, Cell Line (PMID 31132327)
- [Polymyxin B results in increased mast cell degranulation] which results in increased secretion of OGA protein, in Mast Cells, Cell Line (PMID 31132327)
- [Polymyxin B results in increased mast cell degranulation] which results in increased secretion of Prostaglandin D2, in Mast Cells, Cell Line (PMID 31132327)
- [Polymyxin B results in increased mast cell degranulation] which results in increased secretion of TNF protein, in Mast Cells, Cell Line (PMID 31132327)
- SIRT1 protein promotes the reaction [[baicalein inhibits the reaction [Polymyxin B results in increased acetylation of TP53 protein]] which results in increased negative regulation of ferroptosis], in Kidney Tubules, Proximal, Cell Line (PMID 37354967)
- Polymyxin B results in increased positive regulation of apoptotic process, in Kidney, Cell Line (PMID 37088170)
- TP53 promotes the reaction [Polymyxin B results in increased positive regulation of apoptotic process], in Kidney, Cell Line (PMID 37088170)
- ferrostatin-1 inhibits the reaction [Polymyxin B results in increased positive regulation of ferroptosis], in Kidney, Cell Line (PMID 37088170)
- Polymyxin B results in increased positive regulation of ferroptosis, in Kidney Tubules, Proximal, Cell Line (PMID 37354967)
- Polymyxin B results in increased positive regulation of ferroptosis, in Kidney, Cell Line (PMID 37088170)
- SLC7A11 protein inhibits the reaction [Polymyxin B results in increased positive regulation of ferroptosis], in Kidney, Cell Line (PMID 37088170)
- TFRC protein promotes the reaction [Polymyxin B results in increased positive regulation of ferroptosis], in Kidney, Cell Line (PMID 37088170)
- baicalein inhibits the reaction [Polymyxin B results in increased positive regulation of lipid catabolic process], in Kidney Tubules, Proximal, Cell Line (PMID 37354967)
- ferrostatin-1 inhibits the reaction [Polymyxin B results in increased positive regulation of lipid catabolic process], in Kidney, Cell Line (PMID 37088170)
- GPX4 protein inhibits the reaction [Polymyxin B results in increased positive regulation of lipid catabolic process], in Kidney Tubules, Proximal, Cell Line (PMID 37354967)
- Polymyxin B results in increased positive regulation of lipid catabolic process, in Kidney Tubules, Proximal, Cell Line (PMID 37354967)
- Polymyxin B results in increased positive regulation of lipid catabolic process, in Kidney, Cell Line (PMID 37088170)
- SIRT1 protein promotes the reaction [baicalein inhibits the reaction [Polymyxin B results in increased positive regulation of lipid catabolic process]], in Kidney Tubules, Proximal, Cell Line (PMID 37354967)
- SLC7A11 protein inhibits the reaction [Polymyxin B results in increased positive regulation of lipid catabolic process], in Kidney, Cell Line (PMID 37088170)
- TFRC protein promotes the reaction [Polymyxin B results in increased positive regulation of lipid catabolic process], in Kidney, Cell Line (PMID 37088170)
- TP53 protein promotes the reaction [Polymyxin B results in increased positive regulation of lipid catabolic process], in Kidney, Cell Line (PMID 37088170)
- 7-methyl-5-(1-((3-(trifluoromethyl)phenyl)acetyl)-2,3-dihydro-1H-indol-5-yl)-7H-pyrrolo(2,3-d)pyrimidin-4-amine inhibits the reaction [Polymyxin B affects regulation of mitochondrial membrane potential], in Kidney, Cell Line, Transformed, Mitochondria (PMID 39023307)
- Polymyxin B affects regulation of mitochondrial membrane potential, in Kidney, Cell Line, Transformed, Mitochondria (PMID 39023307)
- tetrahydrocurcumin inhibits the reaction [Polymyxin B affects regulation of mitochondrial membrane potential], in Kidney, Cell Line, Transformed, Mitochondria (PMID 39023307)
- Polymyxin B results in decreased RNA biosynthetic process, in Hep G2 Cells (PMID 32193566)
